# RbsR regulon

Organism: Streptomyces avermitilis MA-4680
Source: RegPrecise 3
Regulator type: Transcription factor
Regulation mode: repressor
Size: 5 genes in 1 operons
Method: comparative genomics reconstruction; positions are relative to the first gene's start codon

Regulated operons:
- rbsR-rbsA-rbsBC-rbsK-rbsD. Site: CGATGTAATCGATTCCACGA at -66 (score 6.5). Genes: rbsR (SAV_5320): Transcriptional repressor of ribose utilization, LacI famil; rbsA (SAV_5319): Ribose ABC transporter, ATP-binding protein (TC 3.A.1.2.1); rbsBC (SAV_5318): Ribose ABC transport system, periplasmic ribose-binding protein RbsB (TC 3.A.1.2.1) / Ribose ABC transport system, permease protein RbsC (TC 3.A.1.2.1); rbsK (SAV_5317): Ribokinase (EC 2.7.1.15); rbsD (SAV_5316): D-ribose pyranase (D-ribose mutarotase) (EC 5.5.1.n1).

Biological process: Ribose utilization
Effector: Ribose
Regulator family: LacI
Regulator locus tag: SAV_5320
Regulog: RbsR - Streptomycetaceae
